Text mining of the figure suggests these Homo sapiens genes: FOXC2, TGFB3, TGFB1, NFKB1, SLTM, SNAI1, TGFB2, TWIST1

Caption: Key players in the GD3 synthase (GD3S)/ganglioside GD2 (GD2)-dependent signaling pathway that regulates stemness, the epithelial-mesenchymal transition (EMT), and metastatic dissemination in cancer cells. Extracellular EMT-inducing signals (e.g., transforming growth factor β [TGFβ]) and inflammation elicit the activation of EMT-inducing transcription factors (Snail, Twist) and nuclear factor KB (NF-KB) that coordinately promote the expression of the central EMT-mediator forkhead box protein C2 (FOXC2), which transcriptionally activates GD3S. GD3S is an enzyme that catalyzes the transfer of sialic acid from cytidine monophosphate-sialic acid to GM3 to produce the ganglioside GD3 (GD3), which is subsequently converted to GD2 via the activity of GD2 synthase (GD2S) and the transfer of N-acetylgalactosamine (GalNAc). Although GD2S is directly responsible for GD2 biosynthesis, GD3S is the rate-limiting enzyme for GD2 biosynthesis in cells that have undergone EMT and mesenchymal breast cancer cells. Targeting GD3S and/or c-Met signaling using triptolide or SU11274, respectively, reverts the combined EMT/cancer stem cell (CSC) phenotype and abrogates metastasis. Anti-GD2–based immunotherapies may also be used to eradicate CSCs. Broken arrows indicate unknown intermediate steps.
Paper: GD2 and GD3 synthase: novel drug targets for cancer therapy . Nathalie Sphyris, et al. Mol Cell Oncol. 2015 Jul-Sep;2(3):e975068. PMC4905286, F1
Pathway figure: Key players in the GD3 synthase (GD3S)/ganglioside GD2 (GD2)-dependent signaling pathway that regulates stemness, the epithelial-mesenchymal transition (EMT), and metastatic dissemination in cancer cells
